EC 2.6.1.22: (S)-3-amino-2-methylpropionate transaminase (BRENDA)
Reaction: (S)-3-amino-2-methylpropanoate + 2-oxoglutarate = 2-Methyl-3-oxopropanoate + L-glutamate
Class: Transferases > Transferring nitrogenous groups > Transaminases
Synonyms: aminotransferase, L-3-aminoisobutyrate, beta-aminobutyric transaminase, L-3-aminoisobutyrate transaminase, L-3-aminoisobutyric aminotransferase
BRENDA pathways: glutamate and glutamine metabolism
KEGG pathways: Alanine, aspartate and glutamate metabolism; Butanoate metabolism; Microbial metabolism in diverse environments; Propanoate metabolism; Valine, leucine and isoleucine degradation; beta-Alanine metabolism
MetaCyc pathways: 4-aminobutanoate degradation I; 4-aminobutanoate degradation II; 4-aminobutanoate degradation III; 4-aminobutanoate degradation V; GABA shunt I; GABA shunt II; L-valine degradation I; beta-alanine degradation I; beta-alanine degradation III; nicotine degradation I (pyridine pathway)

Protein:
- Sus scrofa, Rattus norvegicus [Kakimoto 1968, Tamaki 2000]
- male Sprague Dawley; Rattus norvegicus [Tamaki 1987]

Natural substrates and products:
- (S)-3-amino-2-methylpropanoate + 2-oxoglutarate -> 2-methyl-3-oxopropanoate + L-glutamate (involved in omega-amino acid metabolism in mammals); Rattus norvegicus [Tamaki 1987]

Substrates and products:
- no substrates are 3-aminobutanoate, 2-ethyl-beta-alanine, glycine, L-alpha-alanine, 2-aminoisobutanoate, lysine, taurine, O-phosphoethanolamine, homocarnosine. Poor substrates are 6-aminohexanoate or ornithine, no substrates are pyruvate, oxaloacetate or glyoxylate; Sus scrofa [Kakimoto 1968]
- no substrates are glyoxylate, pyruvate, oxalacetate, phenylpyruvate; Rattus norvegicus [Tamaki 2000]
- (S)-3-amino-2-methylpropanoate + 2-oxoglutarate -> 2-methyl-3-oxopropanoate + L-glutamate (i.e. L-beta-aminoisobutyrate, not D-isomer); Rattus norvegicus [Tamaki 1987]
- (S)-3-amino-2-methylpropanoate + 2-oxoglutarate <=> 2-methyl-3-oxopropanoate + L-glutamate (i.e. L-beta-aminoisobutyrate, not D-isomer); Sus scrofa [Kakimoto 1968]
- (S)-3-amino-2-methylpropanoate + pyruvate <=> D-methylmalonate semialdehyde + L-alanine; Rattus norvegicus [Tamaki 2000]
- 4-aminobutanoate + 2-oxoglutarate -> succinic semialdehyde + L-glutamate (transamination at 92% the rate of (S)-3-amino-2-methylpropanoate); Sus scrofa [Kakimoto 1968]
- 4-aminobutanoate + 2-oxoglutarate <=> succinic semialdehyde + L-glutamate (transamination at 150% the rate of (S)-3-amino-2-methylpropanoate); Rattus norvegicus [Tamaki 2000]
- 5-aminopentanoate + 2-oxoglutarate -> 5-oxopentanoate + L-glutamate (transamination at 33% the rate of (S)-3-amino-2-methylpropanoate); Sus scrofa [Kakimoto 1968]
- 5-aminopentanoate + 2-oxoglutarate <=> 5-oxopentanoate + L-glutamate (transamination at 145% the rate of (S)-3-amino-2-methylpropanoate); Rattus norvegicus [Tamaki 2000]
- beta-alanine + 2-oxoglutarate -> malonic semialdehyde + L-glutamate (as good as (S)-3-amino-2-methylpropanoate); Sus scrofa, Rattus norvegicus [Kakimoto 1968, Tamaki 1987]
- beta-alanine + 2-oxoglutarate <=> malonic semialdehyde + L-glutamate (as good as (S)-3-amino-2-methylpropanoate); Rattus norvegicus [Tamaki 2000]

Cofactors:
- pyridoxal 5'-phosphate; Rattus norvegicus [Tamaki 1987]
- pyridoxal 5'-phosphate (activates at low concentrations, inhibits at high concentrations); Sus scrofa [Kakimoto 1968]

Inhibitors (-):
- not inhibitory: 6-azauridine, 6-azauridine 5-phosphate; Rattus norvegicus [Tamaki 2000]
- (S)-3-amino-2-methylpropanoate (beta-alanine as substrate, not (R)-isomer); Rattus norvegicus [Tamaki 1987]
- 2-oxoglutarate (in excess, substrate inhibition); Sus scrofa [Kakimoto 1968]
- 5-fluorouracil; Rattus norvegicus [Tamaki 2000]
- 5-Iodouracil; Rattus norvegicus [Tamaki 2000]
- 6-Azathymine; Rattus norvegicus [Tamaki 2000]
- 6-Azauracil; Rattus norvegicus [Tamaki 2000]
- Antiserum against beta-alanine:2-oxoglutarate aminotransferase; Rattus norvegicus [Tamaki 1987]
- gabaculine; Rattus norvegicus [Tamaki 2000]
- pyridoxal 5'-phosphate (inhibits at high concentrations, activates at low concentrations); Sus scrofa [Kakimoto 1968]

Ki:
- 0.0071 mM for gabaculine (pH 8.8, 37°C); Rattus norvegicus [Tamaki 2000]
- 0.7 mM for 6-Azauracil (pH 8.8, 37°C); Rattus norvegicus [Tamaki 2000]
- 1.8 mM for 5-fluorouracil (uncompetitive against 2-oxoglutarate, pH 8.8, 37°C); Rattus norvegicus [Tamaki 2000]
- 1.9 mM for 5-fluorouracil (competitive to beta-alanine, pH 8.8, 37°C); Rattus norvegicus [Tamaki 2000]
- 2.7 mM for (S)-3-amino-2-methylpropanoate (pH 8.8, 37°C); Rattus norvegicus [Tamaki 1987]

KM:
- 1.1 mM for beta-Alanine (pH 8.8, 37°C); Rattus norvegicus [Tamaki 2000]
- 2.7 mM for (S)-3-amino-2-methylpropanoate (pH 8.8, 37°C); Rattus norvegicus [Tamaki 1987, Tamaki 2000]

Specific activity:
- 0.047 µmol/min/mg (kidney enzyme, pH 8.8, 37°C); Rattus norvegicus [Tamaki 2000]
- 0.096 µmol/min/mg (brain enzyme, pH 8.8, 37°C); Rattus norvegicus [Tamaki 2000]
- 0.133 µmol/min/mg (liver enzyme, pH 8.8, 37°C); Rattus norvegicus [Tamaki 2000]
- 0.185 µmol/min/mg (pH 7.5, 37°C); Sus scrofa [Kakimoto 1968]

Localisation:
- cytoplasm; Rattus norvegicus [Tamaki 1987]
- mitochondrion; Rattus norvegicus [Tamaki 2000]

Source tissue:
- brain; Rattus norvegicus [Tamaki 2000]
- kidney; Sus scrofa [Kakimoto 1968]
- liver; Rattus norvegicus [Tamaki 1987, Tamaki 2000]

Subunits:
- dimer (2 x 56000, SDS-PAGE); Rattus norvegicus [Tamaki 2000]

Molecular weight:
- 105000 Da (gel filtration); Rattus norvegicus [Tamaki 2000]

pH optimum:
- 9.1; Sus scrofa [Kakimoto 1968]
- 9.2; Rattus norvegicus [Tamaki 2000]

pH range:
- 8.5-9.5 (about half-maximal activity at pH 8.5 and 9.5); Sus scrofa [Kakimoto 1968]

Temperature optimum:
- 37 °C (assay at); Sus scrofa, Rattus norvegicus [Kakimoto 1968, Tamaki 1987]

Storage:
- -20°C, in 0.05 M phosphate buffer, pH 7.5, at least 3 weeks; Sus scrofa [Kakimoto 1968]
- -25°C, in 0.1 M phosphate buffer, pH 7.0, 1mM EDTA, 2 mM 2-mercaptoethanol, 0.04 mM pyridoxal-5'-phosphate, few days, 50% loss of activity; Rattus norvegicus [Tamaki 2000]
- 4°C, in 0.1 M phosphate buffer, pH 7.0, 1mM EDTA, 2 mM 2-mercaptoethanol, 0.04 mM pyridoxal-5'-phosphate, 1 week, no loss of activity; Rattus norvegicus [Tamaki 2000]

Purification:
- partial; Rattus norvegicus [Tamaki 1987]

References:
[Kakimoto 1968] Kakimoto, Y.; Kanazawa, A.; Taniguchi, K.; Sano, I. beta-Aminoisobutyrate-alpha-ketoglutarate transaminase in relation to beta-aminoisobutyric aciduria (1968), Biochim. Biophys. Acta, 156, 374-380.
[Tamaki 1987] Tamaki, N.; Fujimoto, S.; Mizota, C.; Kikugawa, M. Identity of beta-alanine-oxo-glutarate aminotransferase and L-beta-aminoisobutyrate aminotransferase in rat liver (1987), Biochim. Biophys. Acta, 925, 238-240.
[Tamaki 2000] Tamaki, N.; Sakata, S.F.; Matsuda, K. Purification, properties, and sequencing of aminoisobutyrate aminotransferases from rat liver (2000), Methods Enzymol., 324, 376-389.